4-(6-bromo-1,3-benzodioxol-5-yl)-3a,4,5,9b-3H-cyclopenta(c)quinoline
Gallus gallus, Comparative Toxicogenomics Database, MeSH C568862

Interactions in context:
- 4-(6-bromo-1,3-benzodioxol-5-yl)-3a,4,5,9b-3H-cyclopenta(c)quinoline inhibits the reaction [bisphenol A results in increased expression of ACACA mRNA] (PMID 37454720)
- 4-(6-bromo-1,3-benzodioxol-5-yl)-3a,4,5,9b-3H-cyclopenta(c)quinoline inhibits the reaction [bisphenol A results in increased expression of ACSL4 mRNA] (PMID 37454720)
- 4-(6-bromo-1,3-benzodioxol-5-yl)-3a,4,5,9b-3H-cyclopenta(c)quinoline inhibits the reaction [bisphenol A results in increased expression of ALOX15 mRNA] (PMID 37454720)
- 4-(6-bromo-1,3-benzodioxol-5-yl)-3a,4,5,9b-3H-cyclopenta(c)quinoline inhibits the reaction [bisphenol A results in increased expression of ALOX15 protein] (PMID 37454720)
- 4-(6-bromo-1,3-benzodioxol-5-yl)-3a,4,5,9b-3H-cyclopenta(c)quinoline inhibits the reaction [bisphenol A results in increased expression of CD36 mRNA] (PMID 37454720)
- 4-(6-bromo-1,3-benzodioxol-5-yl)-3a,4,5,9b-3H-cyclopenta(c)quinoline inhibits the reaction [bisphenol A results in decreased expression of CPT1A mRNA] (PMID 37454720)
- [4-(6-bromo-1,3-benzodioxol-5-yl)-3a,4,5,9b-3H-cyclopenta(c)quinoline co-treated with bisphenol A] results in increased expression of FASN mRNA (PMID 37454720)
- 4-(6-bromo-1,3-benzodioxol-5-yl)-3a,4,5,9b-3H-cyclopenta(c)quinoline inhibits the reaction [bisphenol A results in increased expression of FTH1 mRNA] (PMID 37454720)
- 4-(6-bromo-1,3-benzodioxol-5-yl)-3a,4,5,9b-3H-cyclopenta(c)quinoline inhibits the reaction [bisphenol A results in increased expression of GPER mRNA] (PMID 37454720)
- 4-(6-bromo-1,3-benzodioxol-5-yl)-3a,4,5,9b-3H-cyclopenta(c)quinoline inhibits the reaction [bisphenol A results in increased expression of GPER protein] (PMID 37454720)
- [4-(6-bromo-1,3-benzodioxol-5-yl)-3a,4,5,9b-3H-cyclopenta(c)quinoline co-treated with bisphenol A] results in decreased expression of GPX4 protein (PMID 37454720)
- 4-(6-bromo-1,3-benzodioxol-5-yl)-3a,4,5,9b-3H-cyclopenta(c)quinoline inhibits the reaction [bisphenol A results in decreased expression of GPX4 mRNA] (PMID 37454720)
- 4-(6-bromo-1,3-benzodioxol-5-yl)-3a,4,5,9b-3H-cyclopenta(c)quinoline inhibits the reaction [bisphenol A results in increased expression of IL18 mRNA] (PMID 37454720)
- 4-(6-bromo-1,3-benzodioxol-5-yl)-3a,4,5,9b-3H-cyclopenta(c)quinoline inhibits the reaction [bisphenol A results in increased expression of IL18 protein] (PMID 37454720)
- 4-(6-bromo-1,3-benzodioxol-5-yl)-3a,4,5,9b-3H-cyclopenta(c)quinoline inhibits the reaction [bisphenol A results in increased expression of IL1B mRNA] (PMID 37454720)
- 4-(6-bromo-1,3-benzodioxol-5-yl)-3a,4,5,9b-3H-cyclopenta(c)quinoline inhibits the reaction [bisphenol A results in increased expression of IL1B protein] (PMID 37454720)
- 4-(6-bromo-1,3-benzodioxol-5-yl)-3a,4,5,9b-3H-cyclopenta(c)quinoline inhibits the reaction [bisphenol A results in increased expression of LPCAT3 mRNA] (PMID 37454720)
- [4-(6-bromo-1,3-benzodioxol-5-yl)-3a,4,5,9b-3H-cyclopenta(c)quinoline co-treated with bisphenol A] results in increased expression of LPL mRNA (PMID 37454720)
- 4-(6-bromo-1,3-benzodioxol-5-yl)-3a,4,5,9b-3H-cyclopenta(c)quinoline inhibits the reaction [bisphenol A results in increased expression of PPARA mRNA] (PMID 37454720)
- 4-(6-bromo-1,3-benzodioxol-5-yl)-3a,4,5,9b-3H-cyclopenta(c)quinoline inhibits the reaction [bisphenol A results in increased expression of PRKAA1 mRNA] (PMID 37454720)
- [4-(6-bromo-1,3-benzodioxol-5-yl)-3a,4,5,9b-3H-cyclopenta(c)quinoline co-treated with bisphenol A] results in increased expression of SCD mRNA (PMID 37454720)
- 4-(6-bromo-1,3-benzodioxol-5-yl)-3a,4,5,9b-3H-cyclopenta(c)quinoline inhibits the reaction [bisphenol A results in decreased expression of SLC3A2 mRNA] (PMID 37454720)
- [4-(6-bromo-1,3-benzodioxol-5-yl)-3a,4,5,9b-3H-cyclopenta(c)quinoline co-treated with bisphenol A] results in decreased expression of SLC7A11 protein (PMID 37454720)
- 4-(6-bromo-1,3-benzodioxol-5-yl)-3a,4,5,9b-3H-cyclopenta(c)quinoline inhibits the reaction [bisphenol A results in decreased expression of SLC7A11 mRNA] (PMID 37454720)
- [4-(6-bromo-1,3-benzodioxol-5-yl)-3a,4,5,9b-3H-cyclopenta(c)quinoline co-treated with bisphenol A] results in increased expression of SREBF1 mRNA (PMID 37454720)
- 4-(6-bromo-1,3-benzodioxol-5-yl)-3a,4,5,9b-3H-cyclopenta(c)quinoline inhibits the reaction [bisphenol A results in increased expression of TF mRNA] (PMID 37454720)
- 4-(6-bromo-1,3-benzodioxol-5-yl)-3a,4,5,9b-3H-cyclopenta(c)quinoline inhibits the reaction [bisphenol A results in increased expression of TF protein] (PMID 37454720)
- 4-(6-bromo-1,3-benzodioxol-5-yl)-3a,4,5,9b-3H-cyclopenta(c)quinoline inhibits the reaction [bisphenol A results in increased expression of TFRC mRNA] (PMID 37454720)
- 4-(6-bromo-1,3-benzodioxol-5-yl)-3a,4,5,9b-3H-cyclopenta(c)quinoline inhibits the reaction [bisphenol A results in increased expression of TFRC protein] (PMID 37454720)
- [4-(6-bromo-1,3-benzodioxol-5-yl)-3a,4,5,9b-3H-cyclopenta(c)quinoline co-treated with bisphenol A] results in increased expression of TNF mRNA (PMID 37454720)
- 4-(6-bromo-1,3-benzodioxol-5-yl)-3a,4,5,9b-3H-cyclopenta(c)quinoline inhibits the reaction [bisphenol A results in increased expression of TNF protein] (PMID 37454720)

Effects on cell and tissue processes:
- [4-(6-bromo-1,3-benzodioxol-5-yl)-3a,4,5,9b-3H-cyclopenta(c)quinoline co-treated with bisphenol A] affects cellular iron ion homeostasis, in Hepatocytes, Cell Line, Tumor (PMID 37454720)
- [[4-(6-bromo-1,3-benzodioxol-5-yl)-3a,4,5,9b-3H-cyclopenta(c)quinoline co-treated with bisphenol A] affects cellular iron ion homeostasis] which results in increased abundance of Iron, in Hepatocytes, Cell Line, Tumor (PMID 37454720)
- 4-(6-bromo-1,3-benzodioxol-5-yl)-3a,4,5,9b-3H-cyclopenta(c)quinoline affects the reaction [bisphenol A results in decreased cellular metabolic process], in Hepatocytes, Cell Line, Tumor (PMID 37454720)
- 4-(6-bromo-1,3-benzodioxol-5-yl)-3a,4,5,9b-3H-cyclopenta(c)quinoline inhibits the reaction [[bisphenol A affects cholesterol metabolic process] which results in increased abundance of Cholesterol], in Hepatocytes, Cell Line, Tumor, Intracellular Space (PMID 37454720)
- [4-(6-bromo-1,3-benzodioxol-5-yl)-3a,4,5,9b-3H-cyclopenta(c)quinoline co-treated with bisphenol A] affects glutathione metabolic process, in Hepatocytes, Cell Line, Tumor (PMID 37454720)
- [[4-(6-bromo-1,3-benzodioxol-5-yl)-3a,4,5,9b-3H-cyclopenta(c)quinoline co-treated with bisphenol A] affects glutathione metabolic process] which results in decreased abundance of Glutathione, in Hepatocytes, Cell Line, Tumor (PMID 37454720)
- [4-(6-bromo-1,3-benzodioxol-5-yl)-3a,4,5,9b-3H-cyclopenta(c)quinoline co-treated with bisphenol A] results in increased lipid oxidation, in Hepatocytes, Cell Line, Tumor (PMID 37454720)
- [[4-(6-bromo-1,3-benzodioxol-5-yl)-3a,4,5,9b-3H-cyclopenta(c)quinoline co-treated with bisphenol A] results in increased lipid oxidation] which results in increased abundance of Malondialdehyde, in Hepatocytes, Cell Line, Tumor (PMID 37454720)
- [4-(6-bromo-1,3-benzodioxol-5-yl)-3a,4,5,9b-3H-cyclopenta(c)quinoline co-treated with bisphenol A] affects triglyceride metabolic process, in Hepatocytes, Cell Line, Tumor, Intracellular Space (PMID 37454720)
- [[4-(6-bromo-1,3-benzodioxol-5-yl)-3a,4,5,9b-3H-cyclopenta(c)quinoline co-treated with bisphenol A] affects triglyceride metabolic process] which results in increased abundance of Triglycerides, in Hepatocytes, Cell Line, Tumor, Intracellular Space (PMID 37454720)
